Caption: Principles underlying the maintenance of cooperation and illustration of exploitative replication. (A) Cooperation in egalitarian groups without asymmetric replication/reproduction can be enforced by learning or selection. In animals with cognitive capacity, the punishment of defection will facilitate cooperation in subsequent interactions. Animals also may learn that cooperative behaviours are associated with benefits. For unicellular organisms, a cooperative trait can be selected for if it confers a survival advantage or selected against if it imposes a fitness reduction. (B) If one or a few reproducers give rise to the workers of the colony in an asymmetric manner, reproducers could introduce an innate propensity for obedience or heightened responsiveness to regulatory signals — the concept of exploitative replication. (C) Workers of eusocial Hymenoptera have innate physiological traits that respond to queen pheromones. In addition, workers may attack egg‐laying defectors (policing). (D) For metazoan multicellular organisms, somatic cells are comparable to the workers of a eusocial colony in that they are produced in an asymmetric manner and under the regulation of signalling pathways. Comparable to eusocial policing workers, immune cells attack cancer cells. Sym. rep., symmetric replication. (E) Certain cancer stem cells can produce endothelial‐like progeny that serve to establish blood vessels. Generally, bulk tumour cells rather than cancer stem cells perform the Warburg effect. Taking into account the likely altruistic nature of the Warburg effect, it can be interpreted that bulk tumour cells support cancer stem cells as a result of exploitative replication. (F) Major transitions towards metazoan multicellularity and eusociality required the unprecedented evolution of exploitative replication. By contrast, fraternal cooperation of hierarchical cancers employs mechanisms already present in metazoan multicellular organisms. For example, asymmetric replication of cancer stem cells and cell–cell communication among cancer cells represent adjustments to molecular pathways of multicellular organisms. CSC, cancer stem cell; BTC, bulk tumour cell
Paper: Fraternal cooperation of hierarchical cancer parallels metazoan multicellularity and eusociality. Jibeom Choi, et al. Biol Rev Camb Philos Soc. 2025 Oct 01;101(1). PMC12783436, F4
Pathway figure: Principles underlying the maintenance of cooperation and illustration of exploitative replication
